SFI1 (SGD:S000003926)
GO-CAM causal activity model. Organism: Saccharomyces cerevisiae S288C.

Annotated activities:
- SFI1 has no recorded molecular function [no data found: GO_REF:0000015]
- SFI1 acts in spindle pole body duplication [mutant phenotype: PMID 14504268]
- SFI1 acts in G2/M transition of mitotic cell cycle [mutant phenotype: PMID 10455233]
- SFI1 acts in spindle assembly [mutant phenotype: PMID 17392514]
Other statements:
- SFI1 (located in half bridge of spindle pole body) [direct assay: PMID 14504268]